Inhibition of PI3K-Akt pathway
Key event 2311, AOP-Wiki

Level of organisation: Molecular
Upstream events: Elevated gene expression of FAM50B/PTCHD3
Downstream events: Increase, Reactive oxygen species

Part of:
- Decreased DNA methylation of FAM50B/PTCHD3 leading to IQ loss of children via PI3K-Akt pathway (AOP 569, as key event)